Caption: Schematic diagram depicting VdCmr1-dependent DHN melanogenesis in V. dahliae. Key proteins involving the DHN melanogenesis pathway are depicted from the initial acetyl-CoA or malonyl-CoA precursors through production of DHN melanin [4]. The Ssk2-Pbs2-Hog1 signalling cascade is a regulator of melanin biosynthesis in V. dahliae [14]. The transcription factor VdMcm1 and the polyketide chain shortening enzyme Vayg1 also modulate DHN melanogenesis. Our work identified several key genes that contribute to DHN melanin biosynthesis and that are regulated by VdCmr1. Some of these genes are found within the cluster enriched in DHN melanin biosynthetic genes within the V. dahliae genome. The non-melanin synthesis-related genes, up or downregulated during microsclerotial development [7], are regulated by VdCmr1 as demonstrated in this study; these genes VDAG_03079 (catalase) and VDAG_08741 VDECH (endochitinase, VDAG_08741) also reside outside of the gene cluster enriched in melanin biosynthetic genes. aVDAG_03665 may catalyse both T4HN and T3HN reductase steps based upon the strong homology of VDAG_03665 to the THR1 protein of Colletotrichum lagenarium, which can catalyse both T4HN and T3HN reductase steps [41].
Paper: Corrigendum: Transcription factor VdCmr1 is required for pigment production, protection from UV irradiation, and regulates expression of melanin biosynthetic genes in Verticillium dahliae . Yonglin Wang, et al. Microbiology (Reading). 2018 May;164(5):863-864. PMC7008214, F6
Pathway figure: Schematic diagram depicting VdCmr1-dependent DHN melanogenesis in V
